Type: protein
Organism: Homo sapiens

Curated causal relations that act on it:
1. FUS (RNA-binding protein FUS) up-regulates the activity of [this protein] by relocalization.
  Evidence (PMID 27731383; Homo sapiens, HEK-293 cell; P35637:p.Pro525Leu (mutation disrupting interaction)): Moreover, FUS interacts with another nuclear matrix-associated protein Matrin3, which is muted in a subset of familial ALS cases and reportedly interacts with TDP-43. Interestingly, ectopic ALS-linked FUS mutant sequestered endogenous Matrin3 and SAFB1 in the cytoplasmic aggregates.

Regulated entity: MATR3
Identifier: P43243
Protein name: Matrin-3